Copper Sulfate
Oryctolagus cuniculus, Comparative Toxicogenomics Database, MeSH D019327

Copper Sulfate results in increased expression of mRNA:
- SOD1 (PMID 16045547)

Interactions in context:
- [hexyl 2,5-dichlorophenylphosphoroamidate co-treated with Copper Sulfate] results in increased hydrolysis of ALB protein (PMID 34022193)
- Acetylcysteine inhibits the reaction [Copper Sulfate results in increased expression of SOD1 mRNA] (PMID 16045547)
